7-cyano-7-deazaguanine biosynthesis in Methanosarcina acetivorans (strain ATCC 35395 / DSM 2834 / JCM 12185 / C2A)

Class: Purine metabolism

Member: 7-cyano-7-deazaguanine synthase, gene queC (MA_4199), UniProt Q8TIF3, EC 6.3.4.20
  7-carboxy-7-carbaguanine + NH4(+) + 2 ATP => 7-cyano-7-carbaguanine + 2 AMP + 2 diphosphate + 2 H(+) [RHEA:27982]
  7-carboxy-7-carbaguanine + ATP + H(+) => 7-carboxyadenylyl-7-carbaguanine + diphosphate [RHEA:85175]
  7-carboxyadenylyl-7-carbaguanine + NH4(+) => 7-amido-7-carbaguanine + AMP + 2 H(+) [RHEA:85179]
  7-amido-7-carbaguanine + ATP => 7-iminomethyladenylyl-7-carbaguanine + diphosphate [RHEA:85183]
  7-iminomethyladenylyl-7-carbaguanine => 7-cyano-7-carbaguanine + AMP + H(+) [RHEA:85187]
  Cofactors: Zn(2+)
  Evidence for the pathway: by sequence model
Member: 7-carboxy-7-deazaguanine synthase, gene queE (MA_4197), UniProt Q8TIF5, EC 4.3.99.3
  6-carboxy-5,6,7,8-tetrahydropterin + H(+) = 7-carboxy-7-carbaguanine + NH4(+) [RHEA:27974]
  Cofactors: [4Fe-4S] cluster, S-adenosyl-L-methionine, Mg(2+)
  Evidence for the pathway: by sequence model
